Pathway figure: Explain the correlation among the chemical components, candidate targets, involved pathways and corresponding pharmacological effects of AGNHW
Paper: Angong niuhuang wan attenuates LPS-induced acute lung injury by inhibiting PIK3CG/p65/MMP9 signaling in mice based on proteomics. Sen Li, et al. Heliyon. 2023 Sep;9(9):e20149. PMC10559929, F5
Automatic matches of the figure's words to Homo sapiens gene names (unchecked): SOD1, IGF2, CAV1, PARP1, HMOX1, ABCG2, MIF, GSTP1, CXCL10, DNMT1, MMP9, HCK, CBR1, STAT1, CEBPB, ICAM1, ANXA1, PIK3CG, RELA, BCL2, PLAU, MAPK10, CASP3, TNF

Caption: Explain the correlation among the chemical components, candidate targets, involved pathways and corresponding pharmacological effects of AGNHW. The red node represents the AGNHW prescription; the pink target represents the Traditional Chinese Medicine contained in the AGNHW prescription; the green node represents the chemical components contained in AGNHW; the blue node refers to the candidate target of AGNHW; the yellow node refers to the known ALI-related genes; the purple node refers to the regulatory pathway of the candidate target of AGNHW; and the orange node refers to the corresponding pharmacological action of the main pathway of AGNHW in the treatment of ALI.
